MED14 (mediator complex subunit 14)
Homo sapiens, CollecTRI2

Regulator class: transcription cofactor
Content: signed links from curated resources and from text mining of abstracts (ExTRI2); counts in brackets are statements of an increase or a decrease

Activated targets (7):
- DUSP1 (dual specificity phosphatase 1): ExTRI2 (2 up, 0 down); PMID 23572530
- ESR1 (estrogen receptor 1): ExTRI2; PMID 15625066
- IGFBP1 (insulin like growth factor binding protein 1): ExTRI2 (3 up, 0 down); PMID 18483179, 16239257
- IRF8 (interferon regulatory factor 8): ExTRI2 (3 up, 0 down); PMID 16239257, 18483179
- LAD1 (ladinin 1): ExTRI2 (2 up, 0 down); PMID 16239257
- PPARG (peroxisome proliferator activated receptor gamma): ExTRI2; PMID 20194623
- TSC22D3 (TSC22 domain family member 3): ExTRI2; PMID 16239257

Targets with no sign in the literature, given a positive sign by the database's default rules (3):
- FABP4 (fatty acid binding protein 4): ExTRI2; PMID 20194623
- NANOG (Nanog homeobox): ExTRI2; PMID 26198214
- RPGR (retinitis pigmentosa GTPase regulator): ExTRI2; PMID 12825353
